CLTCL1: innate immunity interactions
Curated in InnateDB. Organism: Homo sapiens.

RNF2 interacts with CLTCL1 (physical association). anti bait coimmunoprecipitation, epithelial cell, prostate gland, PMID 24457600; affinity chromatography technology, PMID 24457600